PRADC1P1 (Homo sapiens): relations recorded in Comparative Toxicogenomics Database

PRADC1P1 is affected by aristolochic acid A [PMID 33212167].